# MYOC
Organism: Homo sapiens
Identifier: Q99972
Protein name: Myocilin

Regulation collected from pathway and interaction resources:
- FRZB (Secreted frizzled-related protein 3) acts on MYOC [Cellinker; PMID 19188438]
- SFRP2 (Secreted frizzled-related protein 2) acts on MYOC [Cellinker; PMID 19188438]
- SFRP5 (Secreted frizzled-related protein 5) acts on MYOC [Cellinker; PMID 19188438]
- TGFBR1 (TGF-beta receptor type-1) acts on MYOC [HPRD, PhosphoPoint; PMID 16289162]
- Signalling regulators without a cited paper, each activates MYOC: NR3C1 [Wang]
- USF1 (Upstream stimulatory factor 1) induces transcription of MYOC [ExTRI, GEREDB, NTNU.Curated, RegNetwork, TRED, DoRothEA confidence D; PMID 10947851, 12150989]
- Binding partners, no direction known: GAPDH [HPRD, Lit-BM-17; PMID 16289162]; MYL2 [HPRD, IntAct, SPIKE; PMID 11773029, 16189514]; MYOC [HINT, HPRD, Lit-BM-17; PMID 11527946, 11773029, 16289162, 31270212, 31478904]; OLFM3 [HPRD, Lit-BM-17, SPIKE; PMID 12019210, 16189514]

Intercellular roles and location: ecm, extracellular, intracellular, ligand, secreted